putrescine biosynthesis I

Organisms with evidence: Arabidopsis thaliana
Source: PlantCyc 17.0

Identifier: PWY-40
Pathway class: Putrescine Biosynthesis
Part of: superpathway of putrescine biosynthesis
References: PMID 28716421

Summary:
Putrescine can be produced by sequential activities of two enzymes, arginine decarboxylase and agmatinase. Until recently there was no evidence for the presence of this route in plants. There was no characterized agmatinase from plant genomes. Plant arginase, however, are phylogenetically more related to bacterial agmatinase. The Arabidopsis genome has two copies of arginase, ARGAH1 and ARGAH2. Co-transformation of ARGAH1 or ARGAH2 with the Arabidopsis arginine decarboxylase ACD2 was able to complement a yeast putrescine mutant. Further more, agmatinase activity at low substrate concentration was detected in ARGAH2 in an in vitro enzyme assay. Both ARGAH2 and ACD2 were shown to locate in the chloroplast. The two genes were co-expressed under stress conditions such as drought, oxidative stress, wounding, and methyl jasmonate treatments. All together the evidence suggests the presence of this putrescine biosynthesis route in Arabidopsis chloroplasts[PMID 28716421].

Reactions in order:
1. L-arginine + H+ => agmatine + CO2 (EC 4.1.1.19; ARGDECARBOX-RXN)
   enzyme: arginine decarboxylase [Arabidopsis thaliana], encoded by ADC2 (AT4G34710)
   enzyme: arginine decarboxylase [Brassica juncea], encoded by MADC3; evidence: PMID 12060267. Note: A cDNA clone was isolated from tissues of Brassica juncea. The cDNA encoded a nucleotide sequence with identity to ADC of plants. The gene was recombinantly expressed in E.coli and functionally characterized under stress conditions. Under normal conditions MADC transcripts are found in stem and roots, under stress conditions such as chilling and salt, the transcripts accumulate in leaves
   enzyme: arginine decarboxylase [Solanum lycopersicum], encoded by ADC; evidence: PMID 8022938. Note: A cDNA clone was isolated from pericarp of Solanum lycopersicum and the cDNA was recombinantly expressed and functionally characterized. The encoded protein shares 47% identity with oat argnine decarboxylase and converts L-arginine to agmatine. The transcripts are upregulated particularly during the breaker stage of fruit ripening.
   enzyme: arginine decarboxylase [Pisum sativum], encoded by ADC; evidence: PMID 7548836. Note: A cDNA clone was isolated from parthenocaric fruits of Pea. The cDNA was recombinantly expressed in E.coli and functionally characterized and found to be similar to ADC of plants. The transcripts were found in young fruits and reproductive tissues at higher levels than in leafs, stems and roots. The gene is developmentally regulated in young fruits.
   enzyme: arginine decarboxylase [Brassica juncea], encoded by MADC2; evidence: PMID 12060267. Note: A cDNA clone was isolated from tissues of Brassica juncea. The cDNA encoded a sequence that has identity with ADC of plants. This was recombinantly expressed in E.coli and functionally characterized under stress conditions, it was shown that the MADC2 was upregulated in leaves, and under regular conditions, the transcripts are found expressing only in stems and roots.
   enzyme: arginine decarboxylase [Avena sativa], encoded by SPE1; evidence: PMID 2266946. Note: A protein with enzyme activity of arginine decarboxylase was purified from oat leaves. And based on the protein sequence a cDNA encoding the enzyme was isolated and transformed in E.coli. The ORF has a molecular weight of 66.7 KDa, the purified protein was 24 kDa and the western blot analysis with antibodies shows two pepetides of 34 and 24 KDa, te authors interpret this as a preprotein processing
2. agmatine + H2O => putrescine + urea (EC 3.5.3.11; AGMATIN-RXN)
   enzyme: agmatinase [Arabidopsis thaliana], encoded by ARGAH2 (AT4G08870); located in chloroplast; evidence: PMID 28716421. Note: Arabidopsis genome has two copies of arginase, ARGAH1 and ARGAH2. Co-transformation of ARGAH1 or ARGAH2 with the Arabidopsis arginine decarboxylase ACD2 was able to complement a yeast putrescine mutant. Further more, agmatinase activity at low substrate concentration was detected in ARGAH2 in an in vitro enzyme assay. Both ARGAH2 and ACD2 were shown to locate in the chloroplast. The two genes were co-expressed under stress conditions such as drought, oxidative stress, wounding, and methyl jasmonate treatments.

Genes (6): ADC2, MADC3, ADC, MADC2, SPE1, ARGAH2
